Salb-GEM: Transport (part 2 of 2)
Organism: Streptomyces albus J1074
168 reactions and 278 genes.
The model file names no subsystems; reactions are grouped by the subsystem or pathway that their identifiers have in BiGG, VMH, KEGG or MetaCyc, so a group may be only a fragment of its pathway.

126. Lipoate transport via proton symport (LIPOt2)
   H+ [extracellular] + Lipoate [extracellular] -> H+ [cytoplasm] + Lipoate [cytoplasm]
   Note: Transport reactions without gene associations to test for growth in draft model

127. D-lyxose transport via ABC system (LYXDabc)
   ATP [cytoplasm] + H2O [cytoplasm] + D-Lyxose [extracellular] -> ADP [cytoplasm] + H+ [cytoplasm] + Phosphate [cytoplasm] + D-Lyxose [cytoplasm]
   Note: Transport reactions without gene associations to test for growth in draft model

128. L-Lyxose transport via proton symport (LYXt2)
   H+ [extracellular] + L-Lyxose [extracellular] -> H+ [cytoplasm] + L-Lyxose [cytoplasm]
   Note: Transport reactions without gene associations to test for growth in draft model

129. L-malate transport out via proton antiport (MALt3)
   H+ [extracellular] + L-Malate [cytoplasm] -> H+ [cytoplasm] + L-Malate [extracellular]
   Note: Transport reactions without gene associations to test for growth in draft model

130. melibiitol transport in via symport (MELTt2)
   H+ [extracellular] + Melibiitol [extracellular] -> H+ [cytoplasm] + Melibiitol [cytoplasm]
   Note: Transport reactions without gene associations to test for growth in draft model

131. phenylacetaldehyde reversible transport via proton symport (PACALDt2r)
   H+ [extracellular] + Phenylacetaldehyde [extracellular] <-> H+ [cytoplasm] + Phenylacetaldehyde [cytoplasm]
   Note: Transport reactions without gene associations to test for growth in draft model

132. propanoate transport via proton symport (PPAt6)
   H+ [extracellular] + Propionate (n-C3:0) [extracellular] <-> H+ [cytoplasm] + Propionate (n-C3:0) [cytoplasm]
   Note: Transport reactions without gene associations to test for growth in draft model

133. pyridoxine import (PYDXNt)
   Pyridoxine [extracellular] -> Pyridoxine [cytoplasm]
   Note: Transport reactions without gene associations to test for growth in draft model

134. pyridoxal import (PYDXt)
   Pyridoxal [extracellular] -> Pyridoxal [cytoplasm]
   Note: Transport reactions without gene associations to test for growth in draft model

135. raffinose transport in via symport (RAFFINt2)
   H+ [extracellular] + Raffinose [extracellular] -> H+ [cytoplasm] + Raffinose [cytoplasm]
   Note: Transport reactions without gene associations to test for growth in draft model

136. L-serine reversible transport via proton symport (SERt2r)
   H+ [extracellular] + L-Serine [extracellular] <-> H+ [cytoplasm] + L-Serine [cytoplasm]
   Note: Transport reactions without gene associations to test for growth in draft model

137. succinate efflux via proton symport (SUCCt2b)
   H+ [cytoplasm] + Succinate [cytoplasm] -> H+ [extracellular] + Succinate [extracellular]
   Note: Transport reactions without gene associations to test for growth in draft model

138. tartrate/succinate antiporter (TARTRt7)
   Succinate [cytoplasm] + D-tartrate [extracellular] <-> Succinate [extracellular] + D-tartrate [cytoplasm]
   Note: Transport reactions without gene associations to test for growth in draft model

139. D-tartrate transport via proton symport (3 H) (TARTt2_3)
   3 H+ [extracellular] + D-tartrate [extracellular] -> 3 H+ [cytoplasm] + D-tartrate [cytoplasm]
   Note: Transport reactions without gene associations to test for growth in draft model

140. thymidine transport in via proton symport, reversible (THMDt2)
   H+ [extracellular] + Thymidine [extracellular] <-> H+ [cytoplasm] + Thymidine [cytoplasm]
   Note: Transport reactions without gene associations to test for growth in draft model

141. THYMINE transport via ABC system (THYMabc)
   ATP [cytoplasm] + H2O [cytoplasm] + Thymine [extracellular] -> ADP [cytoplasm] + H+ [cytoplasm] + Phosphate [cytoplasm] + Thymine [cytoplasm]
   Note: Transport reactions without gene associations to test for growth in draft model

142. Vanillate/proton symport transport (VANK)
   H+ [extracellular] + Vanillate [extracellular] <-> H+ [cytoplasm] + Vanillate [cytoplasm]
   Note: Transport reactions without gene associations to test for growth in draft model

143. D-xylose transport via ABC system (XYLabc)
   ATP [cytoplasm] + H2O [cytoplasm] + D-Xylose [extracellular] -> ADP [cytoplasm] + H+ [cytoplasm] + Phosphate [cytoplasm] + D-Xylose [cytoplasm]
   Note: Transport reactions without gene associations to test for growth in draft model

144. D-xylose transport via proton symport (XYLt2)
   H+ [extracellular] + D-Xylose [extracellular] -> H+ [cytoplasm] + D-Xylose [cytoplasm]
   Note: Transport reactions without gene associations to test for growth in draft model

145. chloride transport out via proton antiport (2:1) (CLt3_2)
   H+ [cytoplasm] + 2 Chloride [extracellular] -> 2 Chloride [cytoplasm] + H+ [extracellular]
   Note: Included from gap-filling with RAVEN

146. formate transport via diffusion (FORti)
   Formate [cytoplasm] -> Formate [extracellular]
   Genes: none (spontaneous)
   Note: Included from gap-filling with RAVEN

147. cytosine transport in via proton symport (CSNt2)
   H+ [extracellular] + Cytosine [extracellular] -> Cytosine [cytoplasm] + H+ [cytoplasm]
   Note: Included for functional fructose metabolism

148. cytosine transport in via proton symport, reversible (CSNt2r)
   H+ [extracellular] + Cytosine [extracellular] <-> Cytosine [cytoplasm] + H+ [cytoplasm]
   Note: Included for functional fructose metabolism

149. Na+/Propionate symporter (PPAt4)
   Sodium [extracellular] + Propionate (n-C3:0) [extracellular] -> Sodium [cytoplasm] + Propionate (n-C3:0) [cytoplasm]
   Genes: XNR_1036
   Note: Included for functional mannitol metabolism

150. arsenite efflux via ATP hydrolysis (ASO3t8)
   arsenite [cytoplasm] + ATP [cytoplasm] + H2O [cytoplasm] -> ADP [cytoplasm] + arsenite [extracellular] + H+ [cytoplasm] + Phosphate [cytoplasm]
   Genes: (XNR_3214 and XNR_3408) or (XNR_3214 and XNR_2733) or (XNR_3214 and XNR_2734) or (XNR_3214 and XNR_4752) or (XNR_3214 and XNR_3408) or (XNR_3214 and XNR_2733) or (XNR_3214 and XNR_2734) or (XNR_3214 and XNR_4752)
   Note: Included by getModelFromHomology

151. Arsenite influx via ABC system (ASO3abc)
   arsenite [extracellular] + ATP [cytoplasm] + H2O [cytoplasm] -> ADP [cytoplasm] + arsenite [cytoplasm] + H+ [cytoplasm] + Phosphate [cytoplasm]
   Genes: XNR_4752
   Note: Included by getModelFromHomology

152. calcium-transporting ATPase (CA2abc1), EC 3.6.3.8
   ATP [cytoplasm] + Calcium [extracellular] + H2O [cytoplasm] -> ADP [cytoplasm] + Calcium [cytoplasm] + H+ [cytoplasm] + Phosphate [cytoplasm]
   Genes: XNR_2317
   Note: Included by getModelFromHomology

153. calcium (Ca+2) transport in/out via proton antiport (CA2t4)
   Calcium [cytoplasm] + H+ [extracellular] <-> Calcium [extracellular] + H+ [cytoplasm]
   Genes: XNR_0857 or XNR_2220 or XNR_4719
   Note: Included from gap-filling with RAVEN

154. Transport of S-Adenosyl-L-methionine via ABC system (AMEt)
   ATP [cytoplasm] + Calcium [extracellular] + H2O [cytoplasm] -> ADP [cytoplasm] + Calcium [cytoplasm] + H+ [cytoplasm] + Phosphate [cytoplasm]
   Genes: XNR_1350
   Note: Included by getModelFromHomology

155. cobalt transport in via permease (no H+) (COBALT2t)
   Co2+ [extracellular] -> Co2+ [cytoplasm]
   Genes: XNR_1645 or XNR_5160
   Note: Included by getModelFromHomology

156. cobalt (Co+2) transport out via proton antiport (COBALT2t3)
   Co2+ [cytoplasm] + H+ [extracellular] -> Co2+ [extracellular] + H+ [cytoplasm]
   Genes: XNR_0280 or XNR_1909 or XNR_4218
   Note: Included by getModelFromHomology

157. Cobalt transport via ABC system (COBALTabc)
   ATP [cytoplasm] + Co2+ [extracellular] + H2O [cytoplasm] -> ADP [cytoplasm] + Co2+ [cytoplasm] + H+ [cytoplasm] + Phosphate [cytoplasm]
   Genes: (XNR_4559 and XNR_4560 and XNR_4558) or XNR_0315 or (XNR_5555 and XNR_4560 and XNR_4558)
   Note: Included by getModelFromHomology

158. cytochrome bc1c complex (reductase, menaquinol: 2 protons) (CYO2a)
   2 Ferricytochrome c [cytoplasm] + 6 H+ [cytoplasm] + Menaquinol 9 [cytoplasm] -> 2 Ferrocytochrome c [cytoplasm] + 6 H+ [extracellular] + Menaquinone 9 [cytoplasm]
   Genes: (XNR_4730 and XNR_4731 and XNR_4732) or (XNR_4730 and XNR_4731 and XNR_4732) or (XNR_4730 and XNR_4731 and XNR_4732)
   Note: Included by getModelFromHomology

159. NADH dehydrogenase (menaquinone-9 & 3 protons) (NADH17b), EC 1.6.5.3
   4 H+ [cytoplasm] + Menaquinone 9 [cytoplasm] + NADH [cytoplasm] -> 3 H+ [extracellular] + Menaquinol 9 [cytoplasm] + NAD+ [cytoplasm]
   Genes: (XNR_3630 and XNR_3631 and XNR_3467 and XNR_3638 and XNR_3640 and XNR_3642 and XNR_3643 and XNR_3632 and XNR_3634 and XNR_3635 and XNR_3636 and XNR_3637 and XNR_3639 and XNR_3641) or (XNR_3630 and XNR_3631 and XNR_3467 and XNR_3638 and XNR_3640 and XNR_3642 and XNR_0807 and XNR_3632 and XNR_3634 and XNR_3635 and XNR_3636 and XNR_3637 and XNR_3639 and XNR_3641) or (XNR_3630 and XNR_3631 and XNR_3467 and XNR_3638 and XNR_3640 and XNR_3685 and XNR_3643 and XNR_3632 and XNR_3634 and XNR_3635 and XNR_3636 and XNR_3637 and XNR_3639 and XNR_3641) or (XNR_3630 and XNR_3631 and XNR_3467 and XNR_3638 and XNR_3640 and XNR_3685 and XNR_0807 and XNR_3632 and XNR_3634 and XNR_3635 and XNR_3636 and XNR_3637 and XNR_3639 and XNR_3641) or (XNR_3630 and XNR_3631 and XNR_3467 and XNR_3638 and XNR_3683 and XNR_3642 and XNR_3643 and XNR_3632 and XNR_3634 and XNR_3635 and XNR_3636 and XNR_3637 and XNR_3639 and XNR_3641) or (XNR_3630 and XNR_3631 and XNR_3467 and XNR_3638 and XNR_3683 and XNR_3642 and XNR_0807 and XNR_3632 and XNR_3634 and XNR_3635 and XNR_3636 and XNR_3637 and XNR_3639 and XNR_3641) or (XNR_3630 and XNR_3631 and XNR_3467 and XNR_3638 and XNR_3683 and XNR_3685 and XNR_3643 and XNR_3632 and XNR_3634 and XNR_3635 and XNR_3636 and XNR_3637 and XNR_3639 and XNR_3641) or (XNR_3630 and XNR_3631 and XNR_3467 and XNR_3638 and XNR_3683 and XNR_3685 and XNR_0807 and XNR_3632 and XNR_3634 and XNR_3635 and XNR_3636 and XNR_3637 and XNR_3639 and XNR_3641) or (XNR_3630 and XNR_3631 and XNR_3467 and XNR_3681 and XNR_3640 and XNR_3642 and XNR_3643 and XNR_3632 and XNR_3634 and XNR_3635 and XNR_3636 and XNR_3637 and XNR_3639 and XNR_3641) or (XNR_3630 and XNR_3631 and XNR_3467 and XNR_3681 and XNR_3640 and XNR_3642 and XNR_0807 and XNR_3632 and XNR_3634 and XNR_3635 and XNR_3636 and XNR_3637 and XNR_3639 and XNR_3641) or (XNR_3630 and XNR_3631 and XNR_3467 and XNR_3681 and XNR_3640 and XNR_3685 and XNR_3643 and XNR_3632 and XNR_3634 and XNR_3635 and XNR_3636 and XNR_3637 and XNR_3639 and XNR_3641) or (XNR_3630 and XNR_3631 and XNR_3467 and XNR_3681 and XNR_3640 and XNR_3685 and XNR_0807 and XNR_3632 and XNR_3634 and XNR_3635 and XNR_3636 and XNR_3637 and XNR_3639 and XNR_3641) or (XNR_3630 and XNR_3631 and XNR_3467 and XNR_3681 and XNR_3683 and XNR_3642 and XNR_3643 and XNR_3632 and XNR_3634 and XNR_3635 and XNR_3636 and XNR_3637 and XNR_3639 and XNR_3641) or (XNR_3630 and XNR_3631 and XNR_3467 and XNR_3681 and XNR_3683 and XNR_3642 and XNR_0807 and XNR_3632 and XNR_3634 and XNR_3635 and XNR_3636 and XNR_3637 and XNR_3639 and XNR_3641) or (XNR_3630 and XNR_3631 and XNR_3467 and XNR_3681 and XNR_3683 and XNR_3685 and XNR_3643 and XNR_3632 and XNR_3634 and XNR_3635 and XNR_3636 and XNR_3637 and XNR_3639 and XNR_3641) or (XNR_3630 and XNR_3631 and XNR_3467 and XNR_3681 and XNR_3683 and XNR_3685 and XNR_0807 and XNR_3632 and XNR_3634 and XNR_3635 and XNR_3636 and XNR_3637 and XNR_3639 and XNR_3641) or (XNR_3630 and XNR_3631 and XNR_3633 and XNR_3638 and XNR_3640 and XNR_3642 and XNR_3643 and XNR_3632 and XNR_3634 and XNR_3635 and XNR_3636 and XNR_3637 and XNR_3639 and XNR_3641) or (XNR_3630 and XNR_3631 and XNR_3633 and XNR_3638 and XNR_3640 and XNR_3642 and XNR_0807 and XNR_3632 and XNR_3634 and XNR_3635 and XNR_3636 and XNR_3637 and XNR_3639 and XNR_3641) or (XNR_3630 and XNR_3631 and XNR_3633 and XNR_3638 and XNR_3640 and XNR_3685 and XNR_3643 and XNR_3632 and XNR_3634 and XNR_3635 and XNR_3636 and XNR_3637 and XNR_3639 and XNR_3641) or (XNR_3630 and XNR_3631 and XNR_3633 and XNR_3638 and XNR_3640 and XNR_3685 and XNR_0807 and XNR_3632 and XNR_3634 and XNR_3635 and XNR_3636 and XNR_3637 and XNR_3639 and XNR_3641) or (XNR_3630 and XNR_3631 and XNR_3633 and XNR_3638 and XNR_3683 and XNR_3642 and XNR_3643 and XNR_3632 and XNR_3634 and XNR_3635 and XNR_3636 and XNR_3637 and XNR_3639 and XNR_3641) or (XNR_3630 and XNR_3631 and XNR_3633 and XNR_3638 and XNR_3683 and XNR_3642 and XNR_0807 and XNR_3632 and XNR_3634 and XNR_3635 and XNR_3636 and XNR_3637 and XNR_3639 and XNR_3641) or (XNR_3630 and XNR_3631 and XNR_3633 and XNR_3638 and XNR_3683 and XNR_3685 and XNR_3643 and XNR_3632 and XNR_3634 and XNR_3635 and XNR_3636 and XNR_3637 and XNR_3639 and XNR_3641) or (XNR_3630 and XNR_3631 and XNR_3633 and XNR_3638 and XNR_3683 and XNR_3685 and XNR_0807 and XNR_3632 and XNR_3634 and XNR_3635 and XNR_3636 and XNR_3637 and XNR_3639 and XNR_3641) or (XNR_3630 and XNR_3631 and XNR_3633 and XNR_3681 and XNR_3640 and XNR_3642 and XNR_3643 and XNR_3632 and XNR_3634 and XNR_3635 and XNR_3636 and XNR_3637 and XNR_3639 and XNR_3641) or (XNR_3630 and XNR_3631 and XNR_3633 and XNR_3681 and XNR_3640 and XNR_3642 and XNR_0807 and XNR_3632 and XNR_3634 and XNR_3635 and XNR_3636 and XNR_3637 and XNR_3639 and XNR_3641) or (XNR_3630 and XNR_3631 and XNR_3633 and XNR_3681 and XNR_3640 and XNR_3685 and XNR_3643 and XNR_3632 and XNR_3634 and XNR_3635 and XNR_3636 and XNR_3637 and XNR_3639 and XNR_3641) or (XNR_3630 and XNR_3631 and XNR_3633 and XNR_3681 and XNR_3640 and XNR_3685 and XNR_0807 and XNR_3632 and XNR_3634 and XNR_3635 and XNR_3636 and XNR_3637 and XNR_3639 and XNR_3641) or (XNR_3630 and XNR_3631 and XNR_3633 and XNR_3681 and XNR_3683 and XNR_3642 and XNR_3643 and XNR_3632 and XNR_3634 and XNR_3635 and XNR_3636 and XNR_3637 and XNR_3639 and XNR_3641) or (XNR_3630 and XNR_3631 and XNR_3633 and XNR_3681 and XNR_3683 and XNR_3642 and XNR_0807 and XNR_3632 and XNR_3634 and XNR_3635 and XNR_3636 and XNR_3637 and XNR_3639 and XNR_3641) or (XNR_3630 and XNR_3631 and XNR_3633 and XNR_3681 and XNR_3683 and XNR_3685 and XNR_3643 and XNR_3632 and XNR_3634 and XNR_3635 and XNR_3636 and XNR_3637 and XNR_3639 and XNR_3641) or (XNR_3630 and XNR_3631 and XNR_3633 and XNR_3681 and XNR_3683 and XNR_3685 and XNR_0807 and XNR_3632 and XNR_3634 and XNR_3635 and XNR_3636 and XNR_3637 and XNR_3639 and XNR_3641) or (XNR_3630 and XNR_3678 and XNR_3467 and XNR_3638 and XNR_3640 and XNR_3642 and XNR_3643 and XNR_3632 and XNR_3634 and XNR_3635 and XNR_3636 and XNR_3637 and XNR_3639 and XNR_3641) or (XNR_3630 and XNR_3678 and XNR_3467 and XNR_3638 and XNR_3640 and XNR_3642 and XNR_0807 and XNR_3632 and XNR_3634 and XNR_3635 and XNR_3636 and XNR_3637 and XNR_3639 and XNR_3641) or (XNR_3630 and XNR_3678 and XNR_3467 and XNR_3638 and XNR_3640 and XNR_3685 and XNR_3643 and XNR_3632 and XNR_3634 and XNR_3635 and XNR_3636 and XNR_3637 and XNR_3639 and XNR_3641) or (XNR_3630 and XNR_3678 and XNR_3467 and XNR_3638 and XNR_3640 and XNR_3685 and XNR_0807 and XNR_3632 and XNR_3634 and XNR_3635 and XNR_3636 and XNR_3637 and XNR_3639 and XNR_3641) or (XNR_3630 and XNR_3678 and XNR_3467 and XNR_3638 and XNR_3683 and XNR_3642 and XNR_3643 and XNR_3632 and XNR_3634 and XNR_3635 and XNR_3636 and XNR_3637 and XNR_3639 and XNR_3641) or (XNR_3630 and XNR_3678 and XNR_3467 and XNR_3638 and XNR_3683 and XNR_3642 and XNR_0807 and XNR_3632 and XNR_3634 and XNR_3635 and XNR_3636 and XNR_3637 and XNR_3639 and XNR_3641) or (XNR_3630 and XNR_3678 and XNR_3467 and XNR_3638 and XNR_3683 and XNR_3685 and XNR_3643 and XNR_3632 and XNR_3634 and XNR_3635 and XNR_3636 and XNR_3637 and XNR_3639 and XNR_3641) or (XNR_3630 and XNR_3678 and XNR_3467 and XNR_3638 and XNR_3683 and XNR_3685 and XNR_0807 and XNR_3632 and XNR_3634 and XNR_3635 and XNR_3636 and XNR_3637 and XNR_3639 and XNR_3641) or (XNR_3630 and XNR_3678 and XNR_3467 and XNR_3681 and XNR_3640 and XNR_3642 and XNR_3643 and XNR_3632 and XNR_3634 and XNR_3635 and XNR_3636 and XNR_3637 and XNR_3639 and XNR_3641) or (XNR_3630 and XNR_3678 and XNR_3467 and XNR_3681 and XNR_3640 and XNR_3642 and XNR_0807 and XNR_3632 and XNR_3634 and XNR_3635 and XNR_3636 and XNR_3637 and XNR_3639 and XNR_3641) or (XNR_3630 and XNR_3678 and XNR_3467 and XNR_3681 and XNR_3640 and XNR_3685 and XNR_3643 and XNR_3632 and XNR_3634 and XNR_3635 and XNR_3636 and XNR_3637 and XNR_3639 and XNR_3641) or (XNR_3630 and XNR_3678 and XNR_3467 and XNR_3681 and XNR_3640 and XNR_3685 and XNR_0807 and XNR_3632 and XNR_3634 and XNR_3635 and XNR_3636 and XNR_3637 and XNR_3639 and XNR_3641) or (XNR_3630 and XNR_3678 and XNR_3467 and XNR_3681 and XNR_3683 and XNR_3642 and XNR_3643 and XNR_3632 and XNR_3634 and XNR_3635 and XNR_3636 and XNR_3637 and XNR_3639 and XNR_3641) or (XNR_3630 and XNR_3678 and XNR_3467 and XNR_3681 and XNR_3683 and XNR_3642 and XNR_0807 and XNR_3632 and XNR_3634 and XNR_3635 and XNR_3636 and XNR_3637 and XNR_3639 and XNR_3641) or (XNR_3630 and XNR_3678 and XNR_3467 and XNR_3681 and XNR_3683 and XNR_3685 and XNR_3643 and XNR_3632 and XNR_3634 and XNR_3635 and XNR_3636 and XNR_3637 and XNR_3639 and XNR_3641) or (XNR_3630 and XNR_3678 and XNR_3467 and XNR_3681 and XNR_3683 and XNR_3685 and XNR_0807 and XNR_3632 and XNR_3634 and XNR_3635 and XNR_3636 and XNR_3637 and XNR_3639 and XNR_3641) or (XNR_3630 and XNR_3678 and XNR_3633 and XNR_3638 and XNR_3640 and XNR_3642 and XNR_3643 and XNR_3632 and XNR_3634 and XNR_3635 and XNR_3636 and XNR_3637 and XNR_3639 and XNR_3641) or (XNR_3630 and XNR_3678 and XNR_3633 and XNR_3638 and XNR_3640 and XNR_3642 and XNR_0807 and XNR_3632 and XNR_3634 and XNR_3635 and XNR_3636 and XNR_3637 and XNR_3639 and XNR_3641) or (XNR_3630 and XNR_3678 and XNR_3633 and XNR_3638 and XNR_3640 and XNR_3685 and XNR_3643 and XNR_3632 and XNR_3634 and XNR_3635 and XNR_3636 and XNR_3637 and XNR_3639 and XNR_3641) or (XNR_3630 and XNR_3678 and XNR_3633 and XNR_3638 and XNR_3640 and XNR_3685 and XNR_0807 and XNR_3632 and XNR_3634 and XNR_3635 and XNR_3636 and XNR_3637 and XNR_3639 and XNR_3641) or (XNR_3630 and XNR_3678 and XNR_3633 and XNR_3638 and XNR_3683 and XNR_3642 and XNR_3643 and XNR_3632 and XNR_3634 and XNR_3635 and XNR_3636 and XNR_3637 and XNR_3639 and XNR_3641) or (XNR_3630 and XNR_3678 and XNR_3633 and XNR_3638 and XNR_3683 and XNR_3642 and XNR_0807 and XNR_3632 and XNR_3634 and XNR_3635 and XNR_3636 and XNR_3637 and XNR_3639 and XNR_3641) or (XNR_3630 and XNR_3678 and XNR_3633 and XNR_3638 and XNR_3683 and XNR_3685 and XNR_3643 and XNR_3632 and XNR_3634 and XNR_3635 and XNR_3636 and XNR_3637 and XNR_3639 and XNR_3641) or (XNR_3630 and XNR_3678 and XNR_3633 and XNR_3638 and XNR_3683 and XNR_3685 and XNR_0807 and XNR_3632 and XNR_3634 and XNR_3635 and XNR_3636 and XNR_3637 and XNR_3639 and XNR_3641) or (XNR_3630 and XNR_3678 and XNR_3633 and XNR_3681 and XNR_3640 and XNR_3642 and XNR_3643 and XNR_3632 and XNR_3634 and XNR_3635 and XNR_3636 and XNR_3637 and XNR_3639 and XNR_3641) or (XNR_3630 and XNR_3678 and XNR_3633 and XNR_3681 and XNR_3640 and XNR_3642 and XNR_0807 and XNR_3632 and XNR_3634 and XNR_3635 and XNR_3636 and XNR_3637 and XNR_3639 and XNR_3641) or (XNR_3630 and XNR_3678 and XNR_3633 and XNR_3681 and XNR_3640 and XNR_3685 and XNR_3643 and XNR_3632 and XNR_3634 and XNR_3635 and XNR_3636 and XNR_3637 and XNR_3639 and XNR_3641) or (XNR_3630 and XNR_3678 and XNR_3633 and XNR_3681 and XNR_3640 and XNR_3685 and XNR_0807 and XNR_3632 and XNR_3634 and XNR_3635 and XNR_3636 and XNR_3637 and XNR_3639 and XNR_3641) or (XNR_3630 and XNR_3678 and XNR_3633 and XNR_3681 and XNR_3683 and XNR_3642 and XNR_3643 and XNR_3632 and XNR_3634 and XNR_3635 and XNR_3636 and XNR_3637 and XNR_3639 and XNR_3641) or (XNR_3630 and XNR_3678 and XNR_3633 and XNR_3681 and XNR_3683 and XNR_3642 and XNR_0807 and XNR_3632 and XNR_3634 and XNR_3635 and XNR_3636 and XNR_3637 and XNR_3639 and XNR_3641) or (XNR_3630 and XNR_3678 and XNR_3633 and XNR_3681 and XNR_3683 and XNR_3685 and XNR_3643 and XNR_3632 and XNR_3634 and XNR_3635 and XNR_3636 and XNR_3637 and XNR_3639 and XNR_3641) or (XNR_3630 and XNR_3678 and XNR_3633 and XNR_3681 and XNR_3683 and XNR_3685 and XNR_0807 and XNR_3632 and XNR_3634 and XNR_3635 and XNR_3636 and XNR_3637 and XNR_3639 and XNR_3641) or (XNR_3677 and XNR_3631 and XNR_3467 and XNR_3638 and XNR_3640 and XNR_3642 and XNR_3643 and XNR_3632 and XNR_3634 and XNR_3635 and XNR_3636 and XNR_3637 and XNR_3639 and XNR_3641) or (XNR_3677 and XNR_3631 and XNR_3467 and XNR_3638 and XNR_3640 and XNR_3642 and XNR_0807 and XNR_3632 and XNR_3634 and XNR_3635 and XNR_3636 and XNR_3637 and XNR_3639 and XNR_3641) or (XNR_3677 and XNR_3631 and XNR_3467 and XNR_3638 and XNR_3640 and XNR_3685 and XNR_3643 and XNR_3632 and XNR_3634 and XNR_3635 and XNR_3636 and XNR_3637 and XNR_3639 and XNR_3641) or (XNR_3677 and XNR_3631 and XNR_3467 and XNR_3638 and XNR_3640 and XNR_3685 and XNR_0807 and XNR_3632 and XNR_3634 and XNR_3635 and XNR_3636 and XNR_3637 and XNR_3639 and XNR_3641) or (XNR_3677 and XNR_3631 and XNR_3467 and XNR_3638 and XNR_3683 and XNR_3642 and XNR_3643 and XNR_3632 and XNR_3634 and XNR_3635 and XNR_3636 and XNR_3637 and XNR_3639 and XNR_3641) or (XNR_3677 and XNR_3631 and XNR_3467 and XNR_3638 and XNR_3683 and XNR_3642 and XNR_0807 and XNR_3632 and XNR_3634 and XNR_3635 and XNR_3636 and XNR_3637 and XNR_3639 and XNR_3641) or (XNR_3677 and XNR_3631 and XNR_3467 and XNR_3638 and XNR_3683 and XNR_3685 and XNR_3643 and XNR_3632 and XNR_3634 and XNR_3635 and XNR_3636 and XNR_3637 and XNR_3639 and XNR_3641) or (XNR_3677 and XNR_3631 and XNR_3467 and XNR_3638 and XNR_3683 and XNR_3685 and XNR_0807 and XNR_3632 and XNR_3634 and XNR_3635 and XNR_3636 and XNR_3637 and XNR_3639 and XNR_3641) or (XNR_3677 and XNR_3631 and XNR_3467 and XNR_3681 and XNR_3640 and XNR_3642 and XNR_3643 and XNR_3632 and XNR_3634 and XNR_3635 and XNR_3636 and XNR_3637 and XNR_3639 and XNR_3641) or (XNR_3677 and XNR_3631 and XNR_3467 and XNR_3681 and XNR_3640 and XNR_3642 and XNR_0807 and XNR_3632 and XNR_3634 and XNR_3635 and XNR_3636 and XNR_3637 and XNR_3639 and XNR_3641) or (XNR_3677 and XNR_3631 and XNR_3467 and XNR_3681 and XNR_3640 and XNR_3685 and XNR_3643 and XNR_3632 and XNR_3634 and XNR_3635 and XNR_3636 and XNR_3637 and XNR_3639 and XNR_3641) or (XNR_3677 and XNR_3631 and XNR_3467 and XNR_3681 and XNR_3640 and XNR_3685 and XNR_0807 and XNR_3632 and XNR_3634 and XNR_3635 and XNR_3636 and XNR_3637 and XNR_3639 and XNR_3641) or (XNR_3677 and XNR_3631 and XNR_3467 and XNR_3681 and XNR_3683 and XNR_3642 and XNR_3643 and XNR_3632 and XNR_3634 and XNR_3635 and XNR_3636 and XNR_3637 and XNR_3639 and XNR_3641) or (XNR_3677 and XNR_3631 and XNR_3467 and XNR_3681 and XNR_3683 and XNR_3642 and XNR_0807 and XNR_3632 and XNR_3634 and XNR_3635 and XNR_3636 and XNR_3637 and XNR_3639 and XNR_3641) or (XNR_3677 and XNR_3631 and XNR_3467 and XNR_3681 and XNR_3683 and XNR_3685 and XNR_3643 and XNR_3632 and XNR_3634 and XNR_3635 and XNR_3636 and XNR_3637 and XNR_3639 and XNR_3641) or (XNR_3677 and XNR_3631 and XNR_3467 and XNR_3681 and XNR_3683 and XNR_3685 and XNR_0807 and XNR_3632 and XNR_3634 and XNR_3635 and XNR_3636 and XNR_3637 and XNR_3639 and XNR_3641) or (XNR_3677 and XNR_3631 and XNR_3633 and XNR_3638 and XNR_3640 and XNR_3642 and XNR_3643 and XNR_3632 and XNR_3634 and XNR_3635 and XNR_3636 and XNR_3637 and XNR_3639 and XNR_3641) or (XNR_3677 and XNR_3631 and XNR_3633 and XNR_3638 and XNR_3640 and XNR_3642 and XNR_0807 and XNR_3632 and XNR_3634 and XNR_3635 and XNR_3636 and XNR_3637 and XNR_3639 and XNR_3641) or (XNR_3677 and XNR_3631 and XNR_3633 and XNR_3638 and XNR_3640 and XNR_3685 and XNR_3643 and XNR_3632 and XNR_3634 and XNR_3635 and XNR_3636 and XNR_3637 and XNR_3639 and XNR_3641) or (XNR_3677 and XNR_3631 and XNR_3633 and XNR_3638 and XNR_3640 and XNR_3685 and XNR_0807 and XNR_3632 and XNR_3634 and XNR_3635 and XNR_3636 and XNR_3637 and XNR_3639 and XNR_3641) or (XNR_3677 and XNR_3631 and XNR_3633 and XNR_3638 and XNR_3683 and XNR_3642 and XNR_3643 and XNR_3632 and XNR_3634 and XNR_3635 and XNR_3636 and XNR_3637 and XNR_3639 and XNR_3641) or (XNR_3677 and XNR_3631 and XNR_3633 and XNR_3638 and XNR_3683 and XNR_3642 and XNR_0807 and XNR_3632 and XNR_3634 and XNR_3635 and XNR_3636 and XNR_3637 and XNR_3639 and XNR_3641) or (XNR_3677 and XNR_3631 and XNR_3633 and XNR_3638 and XNR_3683 and XNR_3685 and XNR_3643 and XNR_3632 and XNR_3634 and XNR_3635 and XNR_3636 and XNR_3637 and XNR_3639 and XNR_3641) or (XNR_3677 and XNR_3631 and XNR_3633 and XNR_3638 and XNR_3683 and XNR_3685 and XNR_0807 and XNR_3632 and XNR_3634 and XNR_3635 and XNR_3636 and XNR_3637 and XNR_3639 and XNR_3641) or (XNR_3677 and XNR_3631 and XNR_3633 and XNR_3681 and XNR_3640 and XNR_3642 and XNR_3643 and XNR_3632 and XNR_3634 and XNR_3635 and XNR_3636 and XNR_3637 and XNR_3639 and XNR_3641) or (XNR_3677 and XNR_3631 and XNR_3633 and XNR_3681 and XNR_3640 and XNR_3642 and XNR_0807 and XNR_3632 and XNR_3634 and XNR_3635 and XNR_3636 and XNR_3637 and XNR_3639 and XNR_3641) or (XNR_3677 and XNR_3631 and XNR_3633 and XNR_3681 and XNR_3640 and XNR_3685 and XNR_3643 and XNR_3632 and XNR_3634 and XNR_3635 and XNR_3636 and XNR_3637 and XNR_3639 and XNR_3641) or (XNR_3677 and XNR_3631 and XNR_3633 and XNR_3681 and XNR_3640 and XNR_3685 and XNR_0807 and XNR_3632 and XNR_3634 and XNR_3635 and XNR_3636 and XNR_3637 and XNR_3639 and XNR_3641) or (XNR_3677 and XNR_3631 and XNR_3633 and XNR_3681 and XNR_3683 and XNR_3642 and XNR_3643 and XNR_3632 and XNR_3634 and XNR_3635 and XNR_3636 and XNR_3637 and XNR_3639 and XNR_3641) or (XNR_3677 and XNR_3631 and XNR_3633 and XNR_3681 and XNR_3683 and XNR_3642 and XNR_0807 and XNR_3632 and XNR_3634 and XNR_3635 and XNR_3636 and XNR_3637 and XNR_3639 and XNR_3641) or (XNR_3677 and XNR_3631 and XNR_3633 and XNR_3681 and XNR_3683 and XNR_3685 and XNR_3643 and XNR_3632 and XNR_3634 and XNR_3635 and XNR_3636 and XNR_3637 and XNR_3639 and XNR_3641) or (XNR_3677 and XNR_3631 and XNR_3633 and XNR_3681 and XNR_3683 and XNR_3685 and XNR_0807 and XNR_3632 and XNR_3634 and XNR_3635 and XNR_3636 and XNR_3637 and XNR_3639 and XNR_3641) or (XNR_3677 and XNR_3678 and XNR_3467 and XNR_3638 and XNR_3640 and XNR_3642 and XNR_3643 and XNR_3632 and XNR_3634 and XNR_3635 and XNR_3636 and XNR_3637 and XNR_3639 and XNR_3641) or (XNR_3677 and XNR_3678 and XNR_3467 and XNR_3638 and XNR_3640 and XNR_3642 and XNR_0807 and XNR_3632 and XNR_3634 and XNR_3635 and XNR_3636 and XNR_3637 and XNR_3639 and XNR_3641) or (XNR_3677 and XNR_3678 and XNR_3467 and XNR_3638 and XNR_3640 and XNR_3685 and XNR_3643 and XNR_3632 and XNR_3634 and XNR_3635 and XNR_3636 and XNR_3637 and XNR_3639 and XNR_3641) or (XNR_3677 and XNR_3678 and XNR_3467 and XNR_3638 and XNR_3640 and XNR_3685 and XNR_0807 and XNR_3632 and XNR_3634 and XNR_3635 and XNR_3636 and XNR_3637 and XNR_3639 and XNR_3641) or (XNR_3677 and XNR_3678 and XNR_3467 and XNR_3638 and XNR_3683 and XNR_3642 and XNR_3643 and XNR_3632 and XNR_3634 and XNR_3635 and XNR_3636 and XNR_3637 and XNR_3639 and XNR_3641) or (XNR_3677 and XNR_3678 and XNR_3467 and XNR_3638 and XNR_3683 and XNR_3642 and XNR_0807 and XNR_3632 and XNR_3634 and XNR_3635 and XNR_3636 and XNR_3637 and XNR_3639 and XNR_3641) or (XNR_3677 and XNR_3678 and XNR_3467 and XNR_3638 and XNR_3683 and XNR_3685 and XNR_3643 and XNR_3632 and XNR_3634 and XNR_3635 and XNR_3636 and XNR_3637 and XNR_3639 and XNR_3641) or (XNR_3677 and XNR_3678 and XNR_3467 and XNR_3638 and XNR_3683 and XNR_3685 and XNR_0807 and XNR_3632 and XNR_3634 and XNR_3635 and XNR_3636 and XNR_3637 and XNR_3639 and XNR_3641) or (XNR_3677 and XNR_3678 and XNR_3467 and XNR_3681 and XNR_3640 and XNR_3642 and XNR_3643 and XNR_3632 and XNR_3634 and XNR_3635 and XNR_3636 and XNR_3637 and XNR_3639 and XNR_3641) or (XNR_3677 and XNR_3678 and XNR_3467 and XNR_3681 and XNR_3640 and XNR_3642 and XNR_0807 and XNR_3632 and XNR_3634 and XNR_3635 and XNR_3636 and XNR_3637 and XNR_3639 and XNR_3641) or (XNR_3677 and XNR_3678 and XNR_3467 and XNR_3681 and XNR_3640 and XNR_3685 and XNR_3643 and XNR_3632 and XNR_3634 and XNR_3635 and XNR_3636 and XNR_3637 and XNR_3639 and XNR_3641) or (XNR_3677 and XNR_3678 and XNR_3467 and XNR_3681 and XNR_3640 and XNR_3685 and XNR_0807 and XNR_3632 and XNR_3634 and XNR_3635 and XNR_3636 and XNR_3637 and XNR_3639 and XNR_3641) or (XNR_3677 and XNR_3678 and XNR_3467 and XNR_3681 and XNR_3683 and XNR_3642 and XNR_3643 and XNR_3632 and XNR_3634 and XNR_3635 and XNR_3636 and XNR_3637 and XNR_3639 and XNR_3641) or (XNR_3677 and XNR_3678 and XNR_3467 and XNR_3681 and XNR_3683 and XNR_3642 and XNR_0807 and XNR_3632 and XNR_3634 and XNR_3635 and XNR_3636 and XNR_3637 and XNR_3639 and XNR_3641) or (XNR_3677 and XNR_3678 and XNR_3467 and XNR_3681 and XNR_3683 and XNR_3685 and XNR_3643 and XNR_3632 and XNR_3634 and XNR_3635 and XNR_3636 and XNR_3637 and XNR_3639 and XNR_3641) or (XNR_3677 and XNR_3678 and XNR_3467 and XNR_3681 and XNR_3683 and XNR_3685 and XNR_0807 and XNR_3632 and XNR_3634 and XNR_3635 and XNR_3636 and XNR_3637 and XNR_3639 and XNR_3641) or (XNR_3677 and XNR_3678 and XNR_3633 and XNR_3638 and XNR_3640 and XNR_3642 and XNR_3643 and XNR_3632 and XNR_3634 and XNR_3635 and XNR_3636 and XNR_3637 and XNR_3639 and XNR_3641) or (XNR_3677 and XNR_3678 and XNR_3633 and XNR_3638 and XNR_3640 and XNR_3642 and XNR_0807 and XNR_3632 and XNR_3634 and XNR_3635 and XNR_3636 and XNR_3637 and XNR_3639 and XNR_3641) or (XNR_3677 and XNR_3678 and XNR_3633 and XNR_3638 and XNR_3640 and XNR_3685 and XNR_3643 and XNR_3632 and XNR_3634 and XNR_3635 and XNR_3636 and XNR_3637 and XNR_3639 and XNR_3641) or (XNR_3677 and XNR_3678 and XNR_3633 and XNR_3638 and XNR_3640 and XNR_3685 and XNR_0807 and XNR_3632 and XNR_3634 and XNR_3635 and XNR_3636 and XNR_3637 and XNR_3639 and XNR_3641) or (XNR_3677 and XNR_3678 and XNR_3633 and XNR_3638 and XNR_3683 and XNR_3642 and XNR_3643 and XNR_3632 and XNR_3634 and XNR_3635 and XNR_3636 and XNR_3637 and XNR_3639 and XNR_3641) or (XNR_3677 and XNR_3678 and XNR_3633 and XNR_3638 and XNR_3683 and XNR_3642 and XNR_0807 and XNR_3632 and XNR_3634 and XNR_3635 and XNR_3636 and XNR_3637 and XNR_3639 and XNR_3641) or (XNR_3677 and XNR_3678 and XNR_3633 and XNR_3638 and XNR_3683 and XNR_3685 and XNR_3643 and XNR_3632 and XNR_3634 and XNR_3635 and XNR_3636 and XNR_3637 and XNR_3639 and XNR_3641) or (XNR_3677 and XNR_3678 and XNR_3633 and XNR_3638 and XNR_3683 and XNR_3685 and XNR_0807 and XNR_3632 and XNR_3634 and XNR_3635 and XNR_3636 and XNR_3637 and XNR_3639 and XNR_3641) or (XNR_3677 and XNR_3678 and XNR_3633 and XNR_3681 and XNR_3640 and XNR_3642 and XNR_3643 and XNR_3632 and XNR_3634 and XNR_3635 and XNR_3636 and XNR_3637 and XNR_3639 and XNR_3641) or (XNR_3677 and XNR_3678 and XNR_3633 and XNR_3681 and XNR_3640 and XNR_3642 and XNR_0807 and XNR_3632 and XNR_3634 and XNR_3635 and XNR_3636 and XNR_3637 and XNR_3639 and XNR_3641) or (XNR_3677 and XNR_3678 and XNR_3633 and XNR_3681 and XNR_3640 and XNR_3685 and XNR_3643 and XNR_3632 and XNR_3634 and XNR_3635 and XNR_3636 and XNR_3637 and XNR_3639 and XNR_3641) or (XNR_3677 and XNR_3678 and XNR_3633 and XNR_3681 and XNR_3640 and XNR_3685 and XNR_0807 and XNR_3632 and XNR_3634 and XNR_3635 and XNR_3636 and XNR_3637 and XNR_3639 and XNR_3641) or (XNR_3677 and XNR_3678 and XNR_3633 and XNR_3681 and XNR_3683 and XNR_3642 and XNR_3643 and XNR_3632 and XNR_3634 and XNR_3635 and XNR_3636 and XNR_3637 and XNR_3639 and XNR_3641) or (XNR_3677 and XNR_3678 and XNR_3633 and XNR_3681 and XNR_3683 and XNR_3642 and XNR_0807 and XNR_3632 and XNR_3634 and XNR_3635 and XNR_3636 and XNR_3637 and XNR_3639 and XNR_3641) or (XNR_3677 and XNR_3678 and XNR_3633 and XNR_3681 and XNR_3683 and XNR_3685 and XNR_3643 and XNR_3632 and XNR_3634 and XNR_3635 and XNR_3636 and XNR_3637 and XNR_3639 and XNR_3641) or (XNR_3677 and XNR_3678 and XNR_3633 and XNR_3681 and XNR_3683 and XNR_3685 and XNR_0807 and XNR_3632 and XNR_3634 and XNR_3635 and XNR_3636 and XNR_3637 and XNR_3639 and XNR_3641)
   Note: Included by getModelFromHomology

160. L-cysteine uptake via ABC system (CYSabc), EC 3.6.3.21
   ATP [cytoplasm] + L-Cysteine [extracellular] + H2O [cytoplasm] -> ADP [cytoplasm] + L-Cysteine [cytoplasm] + H+ [cytoplasm] + Phosphate [cytoplasm]
   Genes: XNR_2934
   Note: Included by getModelFromHomology

161. L-cysteine export via ABC system (CYSabc2)
   ATP [cytoplasm] + L-Cysteine [cytoplasm] + H2O [cytoplasm] -> ADP [cytoplasm] + L-Cysteine [extracellular] + H+ [cytoplasm] + Phosphate [cytoplasm]
   Genes: XNR_2934
   Note: Included by getModelFromHomology

162. manganese (Mn+2) transport out via proton antiport (MN2t3)
   H+ [extracellular] + Mn2+ [cytoplasm] -> H+ [cytoplasm] + Mn2+ [extracellular]
   Genes: XNR_0280 or XNR_4218
   Note: Included by getModelFromHomology

163. manganese (Mn+2) transport in via proton symport (MNt2)
   H+ [extracellular] + Mn2+ [extracellular] -> H+ [cytoplasm] + Mn2+ [cytoplasm]
   Genes: XNR_4089
   Note: Included by getModelFromHomology

164. nickel (+2) transport in via permease (no H+) (NI2t)
   nickel [extracellular] -> nickel [cytoplasm]
   Genes: XNR_1645 or XNR_5160
   Note: Included by getModelFromHomology

165. nickle (Ni+2) transport out via proton antiport (NI2t3)
   H+ [extracellular] + nickel [cytoplasm] -> H+ [cytoplasm] + nickel [extracellular]
   Genes: XNR_0280 or XNR_4218
   Note: Included by getModelFromHomology

166. nickel transport via ABC system (uptake) (Niabc)
   ATP [cytoplasm] + H2O [cytoplasm] + nickel [extracellular] -> ADP [cytoplasm] + H+ [cytoplasm] + nickel [cytoplasm] + Phosphate [cytoplasm]
   Genes: XNR_0117
   Note: Included by getModelFromHomology

167. zinc (Zn+2) transport out via proton antiport (ZN2t3)
   H+ [extracellular] + Zinc [cytoplasm] -> H+ [cytoplasm] + Zinc [extracellular]
   Genes: XNR_0280 or XNR_1909 or XNR_4218
   Note: Included by getModelFromHomology

168. zinc (Zn+2) transport via ABC system (ZNabc), EC 3.6.3.5
   ATP [cytoplasm] + H2O [cytoplasm] + Zinc [extracellular] -> ADP [cytoplasm] + H+ [cytoplasm] + Phosphate [cytoplasm] + Zinc [cytoplasm]
   Genes: (XNR_5743 and XNR_5742 and XNR_5740) or (XNR_4417 and XNR_4416 and XNR_4418)
   Note: Included by getModelFromHomology